acid phosphatase (phosphoanhydride phosphorylase , appA, UniProt P07102)

Organism: Escherichia coli K-12
EC: 3.1.3.2; 3.1.3.26

Reactions catalysed
Water + 4-nitrophenylphosphate => Phosphate + 4-Nitrophenol
Myo-inositol hexakisphosphate + Water => 1-Myo-inositol 1,2,3,4,5-pentakisphosphate + Phosphate
O-Phosphotyrosine + Water => L-Tyrosine + Phosphate

Reactions it takes part in
periplasmic phosphoanhydride phosphohydrolase precursor => acid phosphatase